Biotin biosynthesis in Thermosipho africanus (strain TCF52B)

Class: Cofactor biosynthesis

Member: 8-amino-7-oxononanoate synthase, gene bioF (THA_1494), UniProt B7ID58, EC 2.3.1.47
  6-carboxyhexanoyl-[ACP] + L-alanine + H(+) = (8S)-8-amino-7-oxononanoate + holo-[ACP] + CO2 [RHEA:42288]
  Cofactors: pyridoxal 5'-phosphate
  Function: Catalyzes the decarboxylative condensation of pimeloyl-[acyl-carrier protein] and L-alanine to produce 8-amino-7-oxononanoate (AON), [acyl-carrier protein], and carbon dioxide.
  Evidence for the pathway: by similarity
